Organism: Homo sapiens

## Subunits
Disintegrin and metalloproteinase domain-containing protein 9 (ADAM9, UniProt Q13443), EC 3.4.24.-. Probable zinc protease. May mediate cell-cell or cell- matrix interactions. Isoform 2 displays alpha-secretase activity for APP
Integrin alpha-9 (ITGA9, UniProt Q13797). Integrin alpha-9/beta-1 (ITGA9:ITGB1) is a receptor for VCAM1, cytotactin and osteopontin. It recognizes the sequence A-E-I-D-G-I-E-L in cytotactin.
Integrin beta-1 (ITGB1, UniProt P05556)

Enzyme or complex: ITGA9-ITGB1-ADAM9 complex